Pathway figure: Thyroid Hormone Receptor A Controls the Hind Limb Metamorphosis by Regulating Cell Proliferation and Wnt Signaling Pathways in Xenopus tropicalis
Paper: Thyroid Hormone Receptor α Controls the Hind Limb Metamorphosis by Regulating Cell Proliferation and Wnt Signaling Pathways in Xenopus tropicalis. Yuta Tanizaki, et al. Int J Mol Sci. 2022 Feb;23(3):1223. PMC8835992, F8
Possible Homo sapiens genes, matched automatically to the figure's text: CTNNB1, DLL4, CARF, LRRFIP2, NRARP, EGFR, FOXK1, HMGB2, SHH, FOXM1, TCF4, TRA, SMYD2, XIAP, SOX4, GSK3B, CUL1, RBX1, FHL2, FOXP1, SOX11, TDG, RUVBL2, GRIP1, TERT, BARX2

Caption: TR-binding and regulation of genes in the pathway for positive regulation of Wnt/Beta-catenin signaling in the nucleus based on ChIP-seq and RNA-seq data. The pathway for positive regulation of Wnt/Beta-catenin signaling was visualized with regard to genes regulated by T3 based on RNA-seq or bound by TR based on ChIP-seq. The arrows show functional interaction: green for activation. The red histograms labeled ① and ② show the genes upregulated by T3 in the wild-type- and TRα (-/-)- hind limb, respectively. The blue histograms labeled ① and ② show the genes that were downregulated by T3 in wild-type and TRα (-/-) hind limb, respectively. Green circles indicate genes bound by TR uniquely in wild type hind limb without or with T3 treatment. Red circles indicate genes bound by TR uniquely in TRα (-/-) hind limb without or with T3 treatment. The black circle indicates genes bound by TR in both wild type and TRα (-/-) hind limb. Note that like the cycle pathway in , most of the genes in the Wnt signaling pathway that were upregulated by T3 and bound by TR in wild type hind limb were not regulated by T3 in TRα (-/-) hind limb, suggesting that TRα plays an important role in mediating T3 regulation of this pathway during hind limb metamorphosis.
